GPAA1: innate immunity interactions
Curated in InnateDB. Organism: Homo sapiens.

ZACN interacts with GPAA1 (physical association). anti bait coimmunoprecipitation, epithelial cell, embryonic kidney cell line, PMID 26186194